Candidate Homo sapiens genes, from OCR of the figure and alias matching: LRP6, LRP5, CTNNB1, APC, GSK3B, TCF4, EZH2, LINC01133, DKK1

Caption: Wnt/β-catenin signaling in pancreatic cancer. β-catenin moves into the nucleus to transcriptionally modulate wide-ranging target gene networks. LncRNAs regulate different proteins in Wnt/β-catenin pathway. LINC01197 physically associated with β-catenin and inhibited Wnt/β-catenin signaling cascade. DLX6-AS1 interfered with miR-497-5p-mediated targeting of FZD4 and FZD6. TSLNC8 promoted the binding of HuR to β-catenin mRNA to stabilize β-catenin. LINC01133 promoted the loading of EZH2 to transcriptionally downregulate DKK1.
Paper: Regulation of Hippo, TGFβ/SMAD, Wnt/β-Catenin, JAK/STAT, and NOTCH by Long Non-Coding RNAs in Pancreatic Cancer. Ammad Ahmad Farooqi, et al. Front Oncol. 2021;11:657965. PMC8220219, F2
Pathway figure: Hippo, TGFB/SMAD, Wnt/Beta-Catenin, JAK/STAT, and NOTCH by Long Non-Coding RNAs in Pancreatic Cancer
